Organism: Rhodobacter sphaeroides 2.4.1
Source: CollecTF

Repressed targets (1):
- RSP_1997: site GAACGCGGGCAGAAC at NC_007493.1:596732-596746, Beta-gal reporter assay, EMSA, Site directed mutagenesis, Visual sequence inspection, PMID 10954081; site GAACAGGCGGTGAAC at NC_007493.1:596721-596735, Beta-gal reporter assay, EMSA, Site directed mutagenesis, Visual sequence inspection, PMID 10954081

Regulon: LexA regulon
Regulator gene: Q9ZFA4
